BioModels BIOMD0000000701, file MODEL1202090001_url.xml: Caydasi2012_SPOC_HotSpotAssociation

Organism: Schizosaccharomyces pombe
Publication: doi:doi:10.1038/msb.2012.15
Annotated as: GO:0007052

This model is from the article:
A dynamical model of the spindle position checkpoint
Ayse Koca Caydasi, Maiko Lohel, Gerd Grünert, Peter Dittrich, Gislene Pereira & Bashar Ibrahim Molecular Systems Biology 2012; 582 PMEDID , doi: 10.1038/msb.2012.15
Abstract:
The orientation of the mitotic spindle with respect to the polarity axis is crucial for the accuracy of asymmetric cell division. In budding yeast, a surveillance mechanism called the spindle position checkpoint (SPOC) prevents exit from mitosis when the mitotic spindle fails to align along the mother-to-daughter polarity axis. SPOC arrest relies upon inhibition of the GTPase Tem1 by the GTPase-activating protein (GAP) complex Bfa1–Bub2. Importantly, reactions signaling mitotic exit take place at yeast centrosomes (named spindle pole bodies, SPBs) and the GAP complex also promotes SPB localization of Tem1. Yet, whether the regulation of Tem1 by Bfa1–Bub2 takes place only at the SPBs remains elusive. Here, we present a quantitative analysis of Bfa1–Bub2 and Tem1 localization at the SPBs. Based on the measured SPB-bound protein levels, we introduce a dynamical model of the SPOC that describes the regulation of Bfa1 and Tem1. Our model suggests that Bfa1 interacts with Tem1 in the cytoplasm as well as at the SPBs to provide efficient Tem1 inhibition.

Compartments: default (size 1); Cytosol (size 1e-13); SPB (size 3e-18)

Species
- B [SPB]: symbol SPB_B; initial 8.33e-05
- T [SPB]: symbol SPB_T; initial 0.000166
- Bfa1 [Cytosol]: initial 2.03e-08
- Bfa1P4 [Cytosol]: initial 0
- Bfa1P5 [Cytosol]: initial 0
- Tem1GTP [Cytosol]: initial 4.91e-08
- Tem1GDP [Cytosol]: initial 7.99e-09
- B-Bfa1 [SPB]: symbol B_Bfa1; initial 8.33e-05
- B-Bfa1P4 [SPB]: symbol B_Bfa1P4; initial 0
- B-Bfa1P5 [SPB]: symbol B_Bfa1P5; initial 0
- T-Tem1GTP [SPB]: symbol T_Tem1GTP; initial 0
- T-Tem1GDP [SPB]: symbol T_Tem1GDP; initial 0
- B-Bfa1-Tem1GTP [SPB]: symbol B_Bfa1_Tem1GTP; initial 0
- B-Bfa1P4-Tem1GTP [SPB]: symbol B_Bfa1P4_Tem1GTP; initial 0
- B-Bfa1P5-Tem1GTP [SPB]: symbol B_Bfa1P5_Tem1GTP; initial 0
- B-Bfa1-Tem1GDP [SPB]: symbol B_Bfa1_Tem1GDP; initial 0
- B-Bfa1P4-Tem1GDP [SPB]: symbol B_Bfa1P4_Tem1GDP; initial 0
- B-Bfa1P5-Tem1GDP [SPB]: symbol B_Bfa1P5_Tem1GDP; initial 0
- Bfa1-Tem1GTP [Cytosol]: symbol Bfa1_Tem1GTP; initial 0
- Bfa1P4-Tem1GTP [Cytosol]: symbol Bfa1P4_Tem1GTP; initial 0
- Bfa1P5-Tem1GTP [Cytosol]: symbol Bfa1P5_Tem1GTP; initial 0
- Bfa1-Tem1GDP [Cytosol]: symbol Bfa1_Tem1GDP; initial 0
- Bfa1P4-Tem1GDP [Cytosol]: symbol Bfa1P4_Tem1GDP; initial 0
- Bfa1P5-Tem1GDP [Cytosol]: symbol Bfa1P5_Tem1GDP; initial 0

Reactions
1. R1: Rev. SPB-association of Bfa1: B [SPB] + Bfa1 [Cytosol] <=> B-Bfa1 [SPB]
   rate = c3 * (konB * SPB_B * Bfa1 - koffB * B_Bfa1)
2. R2: Rev. SPB-association of Kin4-phosphorylated Bfa1: Bfa1P4 [Cytosol] + B [SPB] <=> B-Bfa1P4 [SPB]
   rate = c3 * (konB4 * SPB_B * Bfa1P4 - koffB4 * B_Bfa1P4)
3. R3: Rev. SPB-association of Cdc5-phosphorylated Bfa1: Bfa1P5 [Cytosol] + B [SPB] <=> B-Bfa1P5 [SPB]
   rate = c3 * (konB * SPB_B * Bfa1P5 - koffB * B_Bfa1P5)
4. R4: Rev. SPB-association of Bfa1-Tem1GTP complex: Bfa1-Tem1GTP [Cytosol] + B [SPB] <=> B-Bfa1-Tem1GTP [SPB]
   rate = c3 * (konB * SPB_B * Bfa1_Tem1GTP - koffB * B_Bfa1_Tem1GTP)
5. R5: Rev. SPB-association of Kin4-phosphorylated Bfa1-Tem1GTP complex: Bfa1P4-Tem1GTP [Cytosol] + B [SPB] <=> B-Bfa1P4-Tem1GTP [SPB]
   rate = c3 * (konB4 * Bfa1P4_Tem1GTP * SPB_B - koffB4 * B_Bfa1P4_Tem1GTP)
6. R6: Rev. SPB-association of Cdc5-phosphorylated Bfa1-Tem1GTP complex: Bfa1P5-Tem1GTP [Cytosol] + B [SPB] <=> B-Bfa1P5-Tem1GTP [SPB]
   rate = c3 * (konB * SPB_B * Bfa1P5_Tem1GTP - koffB * B_Bfa1P5_Tem1GTP)
7. R7: Rev. SPB-association of Bfa1-Tem1GDP complex: Bfa1-Tem1GDP [Cytosol] + B [SPB] <=> B-Bfa1-Tem1GDP [SPB]
   rate = c3 * (konB * SPB_B * Bfa1_Tem1GDP - koffB * B_Bfa1_Tem1GDP)
8. R8: Rev.  SPB-association of Kin4 phosphorylated Bfa1-Tem1GDP complex: Bfa1P4-Tem1GDP [Cytosol] + B [SPB] <=> B-Bfa1P4-Tem1GDP [SPB]
   rate = c3 * (konB4 * SPB_B * Bfa1P4_Tem1GDP - koffB4 * B_Bfa1P4_Tem1GDP)
9. R9: Rev. SPB-association of Cdc5-phosphorylated Bfa1-Tem1GDP complex: Bfa1P5-Tem1GDP [Cytosol] + B [SPB] <=> B-Bfa1P5-Tem1GDP [SPB]
   rate = c3 * (konB * SPB_B * Bfa1P5_Tem1GDP - koffB * B_Bfa1P5_Tem1GDP)
10. R10: Rev. association of Tem1GTP with SPB-bound Bfa1: Tem1GTP [Cytosol] + B-Bfa1 [SPB] <=> B-Bfa1-Tem1GTP [SPB]
   rate = c3 * (konBT * B_Bfa1 * Tem1GTP - koffBT * B_Bfa1_Tem1GTP)
11. R11: Rev. association of Tem1GTP with SPB-bound Kin4-phosphorylated Bfa1: Tem1GTP [Cytosol] + B-Bfa1P4 [SPB] <=> B-Bfa1P4-Tem1GTP [SPB]
   rate = c3 * (konB4T * B_Bfa1P4 * Tem1GTP - koffBT * B_Bfa1P4_Tem1GTP)
12. R12: Rev. association of Tem1GTP with SPB-bound Cdc5-phosphorylated Bfa1: Tem1GTP [Cytosol] + B-Bfa1P5 [SPB] <=> B-Bfa1P5-Tem1GTP [SPB]
   rate = c3 * (konB5T * B_Bfa1P5 * Tem1GTP - koffBT * B_Bfa1P5_Tem1GTP)
13. R13: Rev. association of Tem1GDP with SPB-bound Bfa1: Tem1GDP [Cytosol] + B-Bfa1 [SPB] <=> B-Bfa1-Tem1GDP [SPB]
   rate = c3 * (konBT * B_Bfa1 * Tem1GDP - koffBT * B_Bfa1_Tem1GDP)
14. R14: Rev. association of Tem1GDP with SPB-bound Kin4-phosphorylated Bfa1: Tem1GDP [Cytosol] + B-Bfa1P4 [SPB] <=> B-Bfa1P4-Tem1GDP [SPB]
   rate = c3 * (konB4T * B_Bfa1P4 * Tem1GDP - koffBT * B_Bfa1P4_Tem1GDP)
15. R15: Rev. association of Tem1GDP with SPB-bound Cdc5-phosphorylated Bfa1: Tem1GDP [Cytosol] + B-Bfa1P5 [SPB] <=> B-Bfa1P5-Tem1GDP [SPB]
   rate = c3 * (konB5T * B_Bfa1P5 * Tem1GDP - koffBT * B_Bfa1P5_Tem1GDP)
16. R16: Rev. association of Tem1GTP with Bfa1: Bfa1 [Cytosol] + Tem1GTP [Cytosol] <=> Bfa1-Tem1GTP [Cytosol]
   rate = c2 * (alpha * konBT * Bfa1 * Tem1GTP - koffBT * Bfa1_Tem1GTP)
17. R17: Rev. association of Tem1GTP with Kin4-phosphorylated Bfa1: Bfa1P4 [Cytosol] + Tem1GTP [Cytosol] <=> Bfa1P4-Tem1GTP [Cytosol]
   rate = c2 * (alpha * konB4T * Bfa1P4 * Tem1GTP - koffBT * Bfa1P4_Tem1GTP)
18. R18: Rev. association of Tem1GTP with Cdc5-phosphorylated Bfa1: Bfa1P5 [Cytosol] + Tem1GTP [Cytosol] <=> Bfa1P5-Tem1GTP [Cytosol]
   rate = c2 * (alpha * konB5T * Bfa1P5 * Tem1GTP - koffBT * Bfa1P5_Tem1GTP)
19. R19: Rev. association of Tem1GDP with Bfa1: Bfa1 [Cytosol] + Tem1GDP [Cytosol] <=> Bfa1-Tem1GDP [Cytosol]
   rate = c2 * (alpha * konBT * Bfa1 * Tem1GDP - koffBT * Bfa1_Tem1GDP)
20. R20: Rev. association of Tem1GDP with Kin4-phosphorylated Bfa1: Bfa1P4 [Cytosol] + Tem1GDP [Cytosol] <=> Bfa1P4-Tem1GDP [Cytosol]
   rate = c2 * (alpha * konB4T * Bfa1P4 * Tem1GDP - koffBT * Bfa1P4_Tem1GDP)
21. R21: Rev. association of Tem1GDP with Cdc5-phosphorylated Bfa1: Bfa1P5 [Cytosol] + Tem1GDP [Cytosol] <=> Bfa1P5-Tem1GDP [Cytosol]
   rate = c2 * (alpha * konB5T * Bfa1P5 * Tem1GDP - koffBT * Bfa1P5_Tem1GDP)
22. R22: Rev. SPB-association of Tem1GTP: Tem1GTP [Cytosol] + T [SPB] <=> T-Tem1GTP [SPB]
   rate = c3 * (konT * SPB_T * Tem1GTP - koffT * T_Tem1GTP)
23. R23: Rev. SPB-association of Tem1GDP: Tem1GDP [Cytosol] + T [SPB] <=> T-Tem1GDP [SPB]
   rate = c3 * (konT * SPB_T * Tem1GDP - koffT * T_Tem1GDP)
24. R24: Phosphorylation of SPB-bound Bfa1 by Kin4: B-Bfa1 [SPB] => B-Bfa1P4 [SPB]
   rate = c3 * u * kfKin4 * B_Bfa1
25. R25: Phosphorylation of SPB-bound Bfa1:Tem1GTP by Kin4: B-Bfa1-Tem1GTP [SPB] => B-Bfa1P4-Tem1GTP [SPB]
   rate = c3 * u * kfKin4 * B_Bfa1_Tem1GTP
26. R26: Phosphorylation of SPB-bound Bfa1:Tem1GDP by Kin4: B-Bfa1-Tem1GDP [SPB] => B-Bfa1P4-Tem1GDP [SPB]
   rate = c3 * u * kfKin4 * B_Bfa1_Tem1GDP
27. R27: Phosphorylation of SPB-bound Bfa1 by Cdc5: B-Bfa1 [SPB] => B-Bfa1P5 [SPB]
   rate = c3 * kfCdc5 * B_Bfa1
28. R28: Phosphorylation of SPB-bound Bfa1:Tem1GTP by Cdc5: B-Bfa1-Tem1GTP [SPB] => B-Bfa1P5-Tem1GTP [SPB]
   rate = c3 * kfCdc5 * B_Bfa1_Tem1GTP
29. R29: Phosphorylation of SPB-bound Bfa1:Tem1GDP by Cdc5: B-Bfa1-Tem1GDP [SPB] => B-Bfa1P5-Tem1GDP [SPB]
   rate = c3 * kfCdc5 * B_Bfa1_Tem1GDP
30. R47: GAP-accelerated GTP-hydrolysis: B-Bfa1P4-Tem1GTP [SPB] => B-Bfa1P4-Tem1GDP [SPB]
   rate = c3 * khydB4T * B_Bfa1P4_Tem1GTP
31. R46: GAP-accelerated GTP-hydrolysis: B-Bfa1-Tem1GTP [SPB] => B-Bfa1-Tem1GDP [SPB]
   rate = c3 * khydBT * B_Bfa1_Tem1GTP
32. R48: GTP-hydrolysis with intrinisc GTPase activity: B-Bfa1P5-Tem1GTP [SPB] => B-Bfa1P5-Tem1GDP [SPB]
   rate = c3 * khyd * B_Bfa1P5_Tem1GTP
33. R30: Phosphorylation of Bfa1 by cytosolic Kin4: Bfa1 [Cytosol] => Bfa1P4 [Cytosol]
   rate = c2 * u * kfKin4Cyto * Bfa1
34. R33: Dephosphorylation of Bfa1 by a yet unidentified phosphatase counteracting Kin4: Bfa1P4 [Cytosol] => Bfa1 [Cytosol]
   rate = c2 * krKin4 * Bfa1P4
35. R36: Dephosphorylation of Cdc5-phosphorylated Bfa1 presumably by PP2A: Bfa1P5 [Cytosol] => Bfa1 [Cytosol]
   rate = c2 * u * krCdc5 * Bfa1P5
36. R40: GDP- for GTP nucleotide exchange: Tem1GDP [Cytosol] => Tem1GTP [Cytosol]
   rate = c2 * knex * Tem1GDP
37. R39: GTP-hydrolysis with intrinisc GTPase activity: Tem1GTP [Cytosol] => Tem1GDP [Cytosol]
   rate = c2 * khyd * Tem1GTP
38. R42: GDP- for GTP nucleotide exchange: T-Tem1GDP [SPB] => T-Tem1GTP [SPB]
   rate = c3 * knex * T_Tem1GDP
39. R41: GTP-hydrolysis with intrinisc GTPase activity: T-Tem1GTP [SPB] => T-Tem1GDP [SPB]
   rate = c3 * khyd * T_Tem1GTP
40. R44: GAP-accelerated GTP-hydrolysis: Bfa1P4-Tem1GTP [Cytosol] => Bfa1P4-Tem1GDP [Cytosol]
   rate = c2 * khydB4T * Bfa1P4_Tem1GTP
41. R43: GAP-accelerated GTP-hydrolysis: Bfa1-Tem1GTP [Cytosol] => Bfa1-Tem1GDP [Cytosol]
   rate = c2 * khydBT * Bfa1_Tem1GTP
42. R45: GTP-hydrolysis with intrinisc GTPase activity: Bfa1P5-Tem1GTP [Cytosol] => Bfa1P5-Tem1GDP [Cytosol]
   rate = c2 * khyd * Bfa1P5_Tem1GTP
43. R34: Dephosphorylation of Bfa1 by a yet unidentified phosphatase counteracting Kin4: Bfa1P4-Tem1GTP [Cytosol] => Bfa1-Tem1GTP [Cytosol]
   rate = c2 * krKin4 * Bfa1P4_Tem1GTP
44. R37: Dephosphorylation of Cdc5-phosphorylated Bfa1 presumably by PP2A: Bfa1P5-Tem1GTP [Cytosol] => Bfa1-Tem1GTP [Cytosol]
   rate = c2 * u * krCdc5 * Bfa1P5_Tem1GTP
45. R31: Phosphorylation of Bfa1:Tem1GTP by cytosolic Kin4: Bfa1-Tem1GTP [Cytosol] => Bfa1P4-Tem1GTP [Cytosol]
   rate = c2 * u * kfKin4Cyto * Bfa1_Tem1GTP
46. R35: Dephosphorylation of Bfa1 by a yet unidentified phosphatase counteracting Kin4: Bfa1P4-Tem1GDP [Cytosol] => Bfa1-Tem1GDP [Cytosol]
   rate = c2 * krKin4 * Bfa1P4_Tem1GDP
47. R38: Dephosphorylation of Cdc5-phosphorylated Bfa1 presumably by PP2A: Bfa1P5-Tem1GDP [Cytosol] => Bfa1-Tem1GDP [Cytosol]
   rate = c2 * u * krCdc5 * Bfa1P5_Tem1GDP
48. R32: Phosphorylation of Bfa1:Tem1GDP by cytosolic Kin4: Bfa1-Tem1GDP [Cytosol] => Bfa1P4-Tem1GDP [Cytosol]
   rate = c2 * u * kfKin4Cyto * Bfa1_Tem1GDP

Rules and equations
- active_Tem1_SPB = (T_Tem1GTP + B_Bfa1_Tem1GTP + B_Bfa1P4_Tem1GTP + B_Bfa1P5_Tem1GTP) * NA * c3
- active_Tem1_Cytosol = (Tem1GTP + Bfa1_Tem1GTP + Bfa1P4_Tem1GTP + Bfa1P5_Tem1GTP) * NA * c2
- inactive_Tem1_SPB = (T_Tem1GDP + B_Bfa1_Tem1GDP + B_Bfa1P4_Tem1GDP + B_Bfa1P5_Tem1GDP) * NA * c3
- inactive_Tem1_Cytosol = (Tem1GDP + Bfa1_Tem1GDP + Bfa1P4_Tem1GDP + Bfa1P5_Tem1GDP) * NA * c2
- active_Bfa1_SPB = (B_Bfa1 + B_Bfa1_Tem1GTP + B_Bfa1_Tem1GDP + B_Bfa1P4 + B_Bfa1P4_Tem1GTP + B_Bfa1P4_Tem1GDP) * NA * c3
- active_Bfa1_Cytosol = (Bfa1 + Bfa1_Tem1GTP + Bfa1_Tem1GDP + Bfa1P4 + Bfa1P4_Tem1GTP + Bfa1P4_Tem1GDP) * NA * c2
- inactive_Bfa1_SPB = (B_Bfa1P5 + B_Bfa1P5_Tem1GTP + B_Bfa1P5_Tem1GDP) * NA * c3
- inactive_Bfa1_Cytosol = (Bfa1P5 + Bfa1P5_Tem1GTP + Bfa1P5_Tem1GDP) * NA * c2
- total_Tem1_SPB = active_Tem1_SPB + inactive_Tem1_SPB
- total_Tem1_Cytosol = active_Tem1_Cytosol + inactive_Tem1_Cytosol
- total_Bfa1_SPB = active_Bfa1_SPB + inactive_Bfa1_SPB
- total_Bfa1_Cytosol = active_Bfa1_Cytosol + inactive_Bfa1_Cytosol

Parameters
konB = 1.25e+06 per molar per second; koffB = 0.0012 per second; konB4 = 20000 per molar per second; koffB4 = 0.0365 per second; konBT = 3.65e+07 per molar per second; konB4T = 3.65e+07 per molar per second; konB5T = 5.5e+06 per molar per second; koffBT = 0.183 per second; konT = 1.25e+06 per molar per second; koffT = 0.183 per second; kfKin4 = 1000 per second; kfKin4Cyto = 0.09 per second
krKin4 = 0.0251 per second; kfCdc5 = 1 per second; krCdc5 = 0.01 per second; khyd = 0.00224 per second; knex = 0.0136 per second; khydBT = 2 per second; khydB4T = 2 per second; u = 1; alpha = 0; NA (Avogadro's number) = 6.022e+23 per mole

Events
- SPOC deactivation upon correct spindle alignment: when time >= 1800, set u = 0